EC 3.1.3.93: L-galactose 1-phosphate phosphatase

Reaction catalysed:
- beta-L-galactose 1-phosphate + H2O = L-galactose + phosphate
Comments:
- The enzyme from plants also has the activity of EC 3.1.3.25.
- The enzymes have very low activity with D-galactose 1-phosphate (cf. EC 3.1.3.94).
- Formerly EC 3.1.3.n5.
Class: Hydrolases (EC 3.-.-.-) > Acting on ester bonds (EC 3.1.-.-) > Phosphoric monoester hydrolases (EC 3.1.3.-)
Rhea reactions: beta-L-galactose 1-phosphate + H2O = L-galactose + phosphate (RHEA:26349)
Cofactors recorded on its proteins: Mg(2+) (2)
Pathways recorded on its proteins:
- Polyol metabolism; myo-inositol biosynthesis; myo-inositol from D-glucose 6-phosphate (2)
- Amino-acid biosynthesis; L-histidine biosynthesis; L-histidine from 5-phospho-alpha-D-ribose 1-diphosphate (1)

Swiss-Prot proteins (2 in 1 organisms):
- Arabidopsis thaliana (Mouse-ear cress): HISN7 (Q6NPM8), VTC4 (Q9M8S8)
